Organism: Brucella abortus (strain 2308)

Member: Acyl carrier protein, gene acpP (BAB1_0484), UniProt Q2YMG5
  Location: Cytoplasm
  Function: Carrier of the growing fatty acid chain in fatty acid biosynthesis.
  Evidence for the pathway: by sequence model
Member: 3-hydroxydecanoyl-[acyl-carrier-protein] dehydratase, gene fabA (BAB1_2174), UniProt Q2YQQ8, EC 4.2.1.59, 5.3.3.14
  a (3R)-hydroxyacyl-[ACP] = a (2E)-enoyl-[ACP] + H2O [RHEA:13097]
  (3R)-hydroxydecanoyl-[ACP] = (2E)-decenoyl-[ACP] + H2O [RHEA:41860]
  (2E)-decenoyl-[ACP] = (3Z)-decenoyl-[ACP] [RHEA:23568]
  Location: Cytoplasm
  Evidence for the pathway: by sequence model
Member: Beta-ketoacyl-[acyl-carrier-protein] synthase III, gene fabH (BAB1_0798), UniProt Q2YNB9, EC 2.3.1.180
  malonyl-[ACP] + acetyl-CoA + H(+) = 3-oxobutanoyl-[ACP] + CO2 + CoA [RHEA:12080]
  Location: Cytoplasm
  Function: Catalyzes the condensation reaction of fatty acid synthesis by the addition to an acyl acceptor of two carbons from malonyl-ACP. Catalyzes the first condensation reaction which initiates fatty acid synthesis and may therefore play a role in governing the total rate of fatty acid production. Possesses both acetoacetyl-ACP synthase and acetyl transacylase activities. Its substrate specificity determines the biosynthesis of branched-chain and/or straight-chain of fatty acids.
  Evidence for the pathway: by sequence model

Pathway: fatty acid biosynthesis (lipid metabolism) in Brucella abortus (strain 2308).
